PAQR6 (Homo sapiens): relations recorded in Comparative Toxicogenomics Database
This database curates links between chemicals and genes. Its gene-to-gene pairs are inferred by rule, often only because both genes are linked to the same chemical, so the cited papers may not show a direct effect.

PAQR6 has its expression controlled by PPARA [PMID 19710929].
PAQR6 is affected by Arsenic [PMID 25304211]; Arsenic Trioxide [PMID 15725085]; CGP 52608 [PMID 28238834]; Lactic Acid [PMID 30851411]; acrylamide [PMID 32763439]; aristolochic acid A [PMID 33212167]; atrazine [PMID 22378314, 31315571]; benzo[a]pyrene [PMID 27901495]; benzo[a]pyrene diol epoxide I [PMID 19150397]; butanal [PMID 26079696]; cisplatin [PMID 27392435]; cyclosporin A [PMID 20106945]; leflunomide [PMID 28988120]; methylmercury chloride [PMID 28001369]; ozone [PMID 35430440]; paracetamol [PMID 22230336, 33387578]; pirinixic acid [PMID 19710929]; sodium arsenite [PMID 29361514, 34032870, 37682722]; sunitinib [PMID 31533062]; testosterone [PMID 33359661]; valproic acid [PMID 29154799].
PAQR6 is in a complex with RORA.